MNXR121512: thioglucosidase

Reaction: D-glucose (MNXM1364061) + (Z)-4-methylsulfanylbutyl-N-(sulfonatooxy)methanimidothioate (MNXM164101) = glucoerucin (MNXM1371280) + H2O (WATER)
Mass and charge balanced.
Compounds:
- D-glucose (MNXM1364061; chebi:4167), C6H12O6, charge 0, SMILES OC[C@H]1OC(O)[C@H](O)[C@@H](O)[C@@H]1O
- (Z)-4-methylsulfanylbutyl-N-(sulfonatooxy)methanimidothioate (MNXM164101; chebi:183222), C6H12NO4S3, charge -1, SMILES CSCCCC/C([S-])=[NH+]/OS(=O)(=O)[O-]
- glucoerucin (MNXM1371280; chebi:5404), C12H22NO9S3, charge -1, SMILES CSCCCC/C(=N/OS(=O)(=O)[O-])S[C@@H]1O[C@H](CO)[C@@H](O)[C@H](O)[C@H]1O
- H2O (WATER; mnx:WATER), H2O, charge 0, SMILES [H]O[H]
EC numbers: 3.2.1.147 (thioglucosidase)

The same reaction in each source database:
- MetaCyc RXN-18222: glucoerucin + H2O = 4-(methylsulfanyl)-N-(sulfonatooxy)butanimidothioic acid + D-glucopyranose
- Rhea 69320: glucoerucin + H2O = (Z)-4-methylsulfanylbutyl-N-(sulfonatooxy)methanimidothioate + D-glucose
- ModelSEED rxn48089: H2O + Glucoerucin = D-Glucose + 2-[4-(methylsulfanyl)butyl]-thiohydroximate-O-sulfate
